# ptsA-fsaB-gldA

Organism: Escherichia coli K-12 MG1655
Source: RegulonDB 14.5
Location: 4137932-4142221, reverse strand
Promoter sequences: the transcription start is the capital letter

Genes in order:
1. ptsA (b3947): putative PTS multiphosphoryl transfer protein PtsA
2. fsaB (b3946): fructose-6-phosphate aldolase 2
3. gldA (b3945): L-1,2-propanediol dehydrogenase / glycerol dehydrogenase

Transcription units:
- ptsA, fsaB, gldA. Weak evidence.
